Class: enzyme

Members:
p21 (RAC1) activated kinase 1: PAK1 (p21 (RAC1) activated kinase 1)
p21 (RAC1) activated kinase 2: PAK2 (p21 (RAC1) activated kinase 2)
p21 (RAC1) activated kinase 3: PAK3 (p21 (RAC1) activated kinase 3)

Target family: PAKA subfamily